sep00430 in Staphylococcus epidermidis ATCC 12228
Subsystem of Genome-scale metabolic model of Staphylococcus epidermidis ATCC 12228 (BioModels MODEL2012220002), a genome-scale metabolic model of Staphylococcus epidermidis ATCC 12228. It holds 7 reactions and 5 genes.

reaction | equation | compartment | EC | gene rule | PMID
Acetate kinase | Acetate + ATP ⇌ Acetyl phosphate + ADP | cytosol | 2.7.2.1, 2.7.2.15 | NP_764942.1 | -
Phosphotransacetylase | Acetyl-CoA + Phosphate ⇌ Acetyl phosphate + Coenzyme A | cytosol | 2.3.1.8 | NP_763914.1 | -
L-alanine dehydrogenase | L-Alanine + H2O + Nicotinamide adenine dinucleotide → H+ + Nicotinamide adenine dinucleotide - reduced + Ammonium + Pyruvate | cytosol | 1.4.1.1 | NP_764939.1 | -
Gamma glutamyltransferase | Reduced glutathione + H2O → Cys-Gly + L-Glutamate | extracellular space | 3.4.19.-, 3.4.19.13 | NP_765644.1 | -
Glutamate dehydrogenase  NAD | L-Glutamate + H2O + Nicotinamide adenine dinucleotide → 2-Oxoglutarate + H+ + Nicotinamide adenine dinucleotide - reduced + Ammonium | cytosol | 1.4.1.2, 1.4.1.3, 1.4.1.4 | NP_764209.1 | -
Glutathione hydralase (periplasmic) | Reduced glutathione + H2O → Cys-Gly + L-Glutamate | periplasm | 3.4.19.-, 3.4.19.13 | NP_765644.1 | -
Phosphate acetyltransferase | Phosphate + Propanoyl-CoA ⇌ Propanoyl phosphate + Coenzyme A | cytosol | 2.3.1.8, 2.3.1.222 | NP_763914.1 | -

Genes: NP_764942.1, NP_764939.1, NP_765644.1, NP_764209.1, NP_763914.1